microRNA: rno-miR-324-5p
Species: Rattus norvegicus
Database: miRTarBase
Content: experimentally tested microRNA to target interactions; genes are those of the organism named

Repressed targets with strong evidence (1):
- Ran (RAN, member RAS oncogene family): Luciferase reporter assay, qRT-PCR, Western blotting; PMID 31885705
